MNXR146647: (R)-3-hydroxytetradecanoly-[acyl-carrier-protein]:UDP-N-acetyl-glucosamine 3-O-(3-hydroxytetradecanoyl)transferase

Reaction: UDP-N-acetyl-alpha-D-glucosamine + (3R)-3-Hydroxytetradecanoyl-[acyl-carrier protein] = UDP-3-O-[(3R)-3-hydroxytetradecanoyl]-N-acetyl-alpha-D-glucosamine + Acyl-carrier protein
Not balanced or not checked.
EC numbers: 2.3.1.129 (acyl-[acyl-carrier-protein]--UDP-N-acetylglucosamine O-acyltransferase)

The same reaction in each source database:
- KEGG R04567 ((R)-3-hydroxytetradecanoly-[acyl-carrier-protein]:UDP-N-acetyl-glucosamine 3-O-(3-hydroxytetradecanoyl)transferase): (3R)-3-Hydroxytetradecanoyl-[acyl-carrier protein] + UDP-N-acetyl-alpha-D-glucosamine <=> Acyl-carrier protein + UDP-3-O-(3-hydroxytetradecanoyl)-N-acetylglucosamine
